A KEGG ortholog group

## Functional classification
* KEGG Orthology (KO) > Brite Hierarchies > Viral protein families > Viral proteins
* Enzymes > 3. Hydrolases > 3.1  Acting on ester bonds > 3.1.21  Endodeoxyribonucleases producing 5'-phosphomonoesters > 3.1.21.9  T4 deoxyribonuclease IV
* Viral proteins > dsDNA viruses (phages) > Escherichia phage

The ortholog described above: Straboviridae deoxyribonuclease IV
KEGG ortholog K20842
Symbol: denB
EC: 3.1.21.9

## References
* Hirano N et al. Biochemical analysis of the substrate specificity and sequence preference of endonuclease IV from bacteriophage T4, a dC-specific endonuclease implicated in restriction of dC-substituted T4 DNA synthesis. Nucleic Acids Res 34:4743-51 (2006) doi:10.1093/nar/gkl553
